Protoporphyrin-IX biosynthesis in Pseudomonas fluorescens (strain Pf0-1)

Class: Porphyrin-containing compound metabolism

Sub-pathway: 5-aminolevulinate from L-glutamyl-tRNA(Glu)
Step 1 of 2: Glutamyl-tRNA reductase, gene hemA (Pfl01_4749), UniProt Q3K6W8, EC 1.2.1.70
  (S)-4-amino-5-oxopentanoate + tRNA(Glu) + NADP(+) = L-glutamyl-tRNA(Glu) + NADPH + H(+) [RHEA:12344]
  Evidence for the pathway: by sequence model
Step 2 of 2: Glutamate-1-semialdehyde 2,1-aminomutase, gene hemL (Pfl01_4947), UniProt Q3K6C0, EC 5.4.3.8
  (S)-4-amino-5-oxopentanoate = 5-aminolevulinate [RHEA:14265]
  Cofactors: pyridoxal 5'-phosphate
  Location: Cytoplasm
  Evidence for the pathway: by sequence model

Sub-pathway: coproporphyrinogen-III from 5-aminolevulinate
Step 2 of 4: Porphobilinogen deaminase, gene hemC (Pfl01_5487), UniProt Q3K4T0, EC 2.5.1.61
  4 porphobilinogen + H2O = hydroxymethylbilane + 4 NH4(+) [RHEA:13185]
  Cofactors: dipyrromethane
  Evidence for the pathway: by sequence model
Step 4 of 4: Uroporphyrinogen decarboxylase, gene hemE (Pfl01_0415), UniProt Q3KJ97, EC 4.1.1.37
  uroporphyrinogen III + 4 H(+) = coproporphyrinogen III + 4 CO2 [RHEA:19865]
  Location: Cytoplasm
  Function: Catalyzes the decarboxylation of four acetate groups of uroporphyrinogen-III to yield coproporphyrinogen-III.
  Evidence for the pathway: by sequence model

Sub-pathway: protoporphyrinogen-IX from coproporphyrinogen-III (O2 route)
Step 1 of 1: Oxygen-dependent coproporphyrinogen-III oxidase, gene hemF (Pfl01_0022), UniProt Q3KKE0, EC 1.3.3.3
  coproporphyrinogen III + O2 + 2 H(+) = protoporphyrinogen IX + 2 CO2 + 2 H2O [RHEA:18257]
  Cofactors: a divalent metal cation
  Location: Cytoplasm
  Function: Involved in the heme biosynthesis. Catalyzes the aerobic oxidative decarboxylation of propionate groups of rings A and B of coproporphyrinogen-III to yield the vinyl groups in protoporphyrinogen-IX.
  Evidence for the pathway: by sequence model
